Fluoxymesterone
Homo sapiens, Comparative Toxicogenomics Database, MeSH D005474

Fluoxymesterone results in decreased activity of protein:
- HSD11B2 (PMID 22273746)

Interactions in context:
- Fluoxymesterone inhibits the reaction [HSD11B2 protein results in decreased activity of Glucocorticoids] (PMID 22273746)
- HSD11B2 protein binds to and results in increased metabolism of Fluoxymesterone (PMID 22273746)
